zinc pyrithione
Type: synthetic organic, approved drug

Targets:
1. Kv7.1 [KCNQ1] (activator; pEC50 5.0; human; PMID 17435769)
2. Kv7.2 [KCNQ2] (activator; pEC50 5.8; human; PMID 17435769)
3. Kv7.4 [KCNQ4] (activator; pEC50 5.0; human; PMID 17435769)
4. Kv7.5 [KCNQ5] (activator; pEC50 5.0; human; PMID 17435769)